Relations of Homo sapiens LINC01505 in Comparative Toxicogenomics Database, through Pathway Commons

LINC01505 is affected by aflatoxin B1 [PMID 30157460]; benzo[a]pyrene [PMID 30157460]; benzo[e]pyrene [PMID 30157460]; methapyrilene [PMID 30157460]; sodium arsenite [PMID 29301061].